MNXR116594: archaetidylinositol phosphate synthase

Reaction: 2,3-bis-O-geranylgeranyl-sn-glycero-1-phospho-1'-myo-inositol 3-phosphate (MNXM10735) + CMP (MNXM1103302) + H(+) (MNXM1) = 1D-myo-inositol 3-phosphate (MNXM1364686) + CDP-2,3-bis-O-(geranylgeranyl)-sn-glycerol (MNXM2005)
Mass and charge balanced.
Compounds:
- 2,3-bis-O-geranylgeranyl-sn-glycero-1-phospho-1'-myo-inositol 3-phosphate (MNXM10735; metacycM:CPD-11917), C49H81O14P2, charge -3, SMILES CC(C)=CCC/C(C)=C/CC/C(C)=C/CC/C(C)=C/COC[C@@H](COP(=O)([O-])O[C@@H]1[C@H](O)[C@H](OP(=O)([O-])[O-])[C@@H](O)[C@H](O)[C@H]1O)OC/C=C(\C)CC/C=C(\C)CC/C=C(\C)CCC=C(C)C
- CMP (MNXM1103302; chebi:60377), C9H12N3O8P, charge -2, SMILES NC1=NC(=O)N([C@@H]2O[C@H](COP(=O)([O-])[O-])[C@@H](O)[C@H]2O)C=C1
- H(+) (MNXM1; mnx:PROTON), H, charge 1, SMILES [H+]
- 1D-myo-inositol 3-phosphate (MNXM1364686; chebi:58401), C6H11O9P, charge -2, SMILES O=P([O-])([O-])O[C@@H]1[C@@H](O)[C@H](O)[C@@H](O)[C@H](O)[C@@H]1O
- CDP-2,3-bis-O-(geranylgeranyl)-sn-glycerol (MNXM2005; chebi:58838), C52H83N3O13P2, charge -2, SMILES CC(C)=CCC/C(C)=C/CC/C(C)=C/CC/C(C)=C/COC[C@@H](COP(=O)([O-])OP(=O)([O-])OC[C@H]1O[C@@H](N2C=CC(N)=NC2=O)[C@H](O)[C@@H]1O)OC/C=C(\C)CC/C=C(\C)CC/C=C(\C)CCC=C(C)C
EC numbers: 2.7.8

The same reaction in each source database:
- MetaCyc RXN-10933 (archaetidylinositol phosphate synthase): CDP-2,3-bis-O-geranylgeranyl-sn-glycerol + 1D-myo-inositol 3-monophosphate => 2,3-bis-O-geranylgeranyl-sn-glycero-1-phospho-1'-myo-inositol 3-phosphate + CMP + H+
- ModelSEED rxn21230 (archaetidylinositol phosphate synthase; RXN-10933.c): Inositol 3-phosphate + CDP-2,3-bis-O-(geranylgeranyl)-sn-glycerol = CMP + H+ + AIP
- ModelSEED rxn21231 (archaetidylinositol phosphate synthase; RXN-10933.p): Inositol 3-phosphate + CDP-2,3-bis-O-(geranylgeranyl)-sn-glycerol = CMP + H+ + AIP
